Caption: Activated GRs rapidly enhance the translation of Arc and may influence trafficking of TrkB to the membrane surface and/or BDNF release. BDNF binding to its receptor TrkB leads to its phosphorylation, which results in the activation of ERK1/2, Akt and PLCγ. In parallel, activated GRs, via transcription-dependent mechanisms, also rapidly lead to CaMKIIα phosphorylation. The activation of ERK1/2, Akt, PLCγ, and CaMKIIα pathways independently or in concert can converge in CREB phosphorylation, which leads to the synthesis of BDNF. The newly synthesized BDNF sustains the activation of the pathways and results in persistent phosphorylation of CREB, CaMKIIα, and a downstream pre-synaptic target of CaMKIIα, phosopho-synapsin-1. Thus, GR activation recruits pre- and post-synaptic mechanisms to mediate memory consolidation []. Abbreviations: GR, glucocorticoid receptor; TrkB, tropomyosin-related kinase B receptor; BDNF, brain-derived neurotrophic factor; CaMKIIα, Calcium/calmodulin-dependent protein kinase α; CREB, cAMP response element binding protein; ERK, extracellular signal regulated kinases; Akt, protein kinase B; PLCγ, phospholipase Cγ; Arc, activity regulated cytoskeletal-associated protein; GluA1, AMPA receptor subunit A1; DAG, diacylglycerol; IP3, inositol triphosphate. Figure adapted from Finsterwald and Alberini (2013) [].
Paper: The neurobiological bases of memory formation: from physiological conditions to psychopathology. Reto Bisaz, et al. Psychopathology. ;47(6):347-356. PMC4246028, F1
Pathway figure: Neurobiological bases of memory formation: from physiological conditions to psychopathology
